CTNND1 function in systemic disease
Novel truncating mutations in CTNND1 cause a dominant craniofacial and cardiac syndrome. Reham Alharatani, et al. Hum Mol Genet. 2020 Jul 21;29(11):1900-1921. PMC7372553, F9

Model of CTNND1 function in systemic disease. (A) CTNND1 mutations are not only implicated in conditions that affect epithelial structures but also systemic conditions that originate from mesenchymal roles of p120-catenin. Structures in pink circles have been described in previous publications on CTNND1 (,); structures in blue circles have been implicated previously in CTNND1-related disorders (,) and in this study. Structures in yellow circles have been identified in this study. (B) BCD is primarily due to disturbances in E-cadherin/p120 interactions. The inclusion of other organ systems described here highlights the involvement of other known molecular functions of p120, such as its role in the WNT signalling pathway and its interactions with Rho-GTPases, demonstrating its mesenchymal roles in producing these systemic conditions.

Automatic matches of the figure's words to Homo sapiens gene names (unchecked): CDH1, CTNNB1, RHOA
